# GLUTATHIONE_REDOX_REACTIONS_I

Organism: Arabidopsis thaliana
Source: PlantGSEA

glutathione redox reactions I

Genes (11):
GSTF10, GSTF11, GPX7, GPX3, GSTF9, GPX2, GSTF12, GR, GPX1, GPX6, GR1

Collection: other
